MNXR108295: diphthine:ammonia ligase (AMP-forming)

Reaction: diphosphate (MNXM11) + H(+) (MNXM1) + AMP (MNXM728294) + Peptide diphthamide (MNXM736859) = ATP (MNXM3) + NH4(+) (MNXM729302) + Peptide diphthine (MNXM735381)
Mass and charge balanced.
Compounds:
- diphosphate (MNXM11; chebi:33019), HO7P2, charge -3, SMILES [H]OP(=O)([O-])OP(=O)([O-])[O-]
- H(+) (MNXM1; mnx:PROTON), H, charge 1, SMILES [H+]
- AMP (MNXM728294; chebi:456215), C10H12N5O7P, charge -2, SMILES NC1=NC=NC2=C1N=CN2[C@@H]1O[C@H](COP(=O)([O-])[O-])[C@@H](O)[C@H]1O
- Peptide diphthamide (MNXM736859; keggC:C02872), C14H23N6O3*2, charge 1, SMILES [*]NC(=O)[C@H](CC1=CNC(CC[C@@H](C(N)=O)[N+](C)(C)C)=N1)NC([*])=O
- ATP (MNXM3; chebi:30616), C10H12N5O13P3, charge -4, SMILES NC1=NC=NC2=C1N=CN2[C@@H]1O[C@H](COP(=O)([O-])OP(=O)([O-])OP(=O)([O-])[O-])[C@@H](O)[C@H]1O
- NH4(+) (MNXM729302; chebi:28938), H4N, charge 1, SMILES [H][N+]([H])([H])[H]
- Peptide diphthine (MNXM735381; keggC:C01573), C14H21N5O4*2, charge 0, SMILES [*]NC(=O)[C@H](CC1=CNC(CC[C@@H](C(=O)[O-])[N+](C)(C)C)=N1)NC([*])=O
EC numbers: 6.3.1.14 (diphthine--ammonia ligase)

The same reaction in each source database:
- KEGG R03613 (diphthine:ammonia ligase (AMP-forming)): ATP + Peptide diphthine + Ammonia + H+ <=> AMP + Diphosphate + Peptide diphthamide
